STING-mediated NETosis regulation
Crosstalk Between Cell Death and the cGAS-STING Pathway in Sepsis-Associated Acute Lung Injury. Xuelin Li, et al. J Inflamm Res. 2025;18(NA). PMC12484108, F6

Mechanism of STING-mediated NETosis regulation. The cGAS-STING pathway, operating downstream of NETs, exacerbates lung injury, which can be mitigated by inhibiting NET formation with DNase I or STING with H-151. Mechanism 1: STING activation in platelets enhances platelet activation and granule secretion, worsening sepsis-induced thrombosis. Platelet-specific STING deficiency reduces thrombosis and NETosis in mice. Mechanism 2: NETs activate endothelial cells via STING, inducing tissue factor (TF) expression and amplifying the imbalance between inflammation and coagulation, with TLR2 on endothelial cells mediating this interaction. Mechanism 3: The mtDNA-cGAS-STING pathway promotes NET formation through GSDMD-N cleavage, leading to mitochondrial dysfunction and mtDNA release, activating the cGAS-STING pathway and resulting in NETs and lung injury. Mechanism 4: Alveolar epithelial cells (AECs) internalize NETs, activating the cGAS-STING pathway and triggering necroptosis, promoting ALI in mice. These mechanisms highlight the critical role of the STING pathway in modulating NETosis and its implications in acute lung injury

Candidate Homo sapiens genes, from OCR of the figure and alias matching: GSDMD, MPO, CGAS, STXBP2, TH, SNAR-E, IRF3, TBK1, MLKL
